Curated chemical-gene interactions, Comparative Toxicogenomics Database
Organism: Daphnia magna

The compound results in increased activity of protein:
- USP (PMID 21673327)

Compound: LG 100268 (MeSH C095104)
